C1c-C4a:C2b-*:C1b+O2a-C1b+O4a; O2a-O4a:O1a-*:C1c-C4a
KEGG reaction class RC02104 (atom-type changes at the reaction centre, the different atoms and the matched atoms)

[Substrate-product pairs]
- 13(S)-HPOT / 3-Hexenal
- 9(S)-HPOT / 9-Oxononanoic acid

[Reactions]
- 9(S)-HPOT <=> 9-Oxononanoic acid + 3,6-Nonadienal (R07868)
- 13(S)-HPOT <=> 12-Oxo-9(Z)-dodecenoic acid + 3-Hexenal (R07870)

[Pathways]
- alpha-Linolenic acid metabolism (rn00592)
- Biosynthesis of secondary metabolites (rn01110)

[Orthologs]
- hydroperoxide lyase [EC:4.1.2.-] (K10528)
